lomeguatrib
Homo sapiens, Comparative Toxicogenomics Database, MeSH C521206

Lomeguatrib results in decreased activity of protein:
- MGMT (PMID 16278661)
